Organism: Homo sapiens
Source: CollecTRI2
Regulator class: other regulator or complex
Content: signed links from curated resources and from text mining of abstracts (ExTRI2); counts in brackets are statements of an increase or a decrease

Repressed targets (1):
- FASTKD2 (FASTK mitochondrial RNA regulator 2): SIGNOR (0 up, 3 down); PMID 25683715

Regulator: DHX30 (DExH-box helicase 30)
